Curated chemical-gene interactions, Comparative Toxicogenomics Database
Organism: Homo sapiens

The compound results in decreased expression of mRNA:
- ACADL, ACADS, ACSL1, CPT1A (PMID 32763284)

The compound results in increased expression of protein:
- CXCL8, IL6, TNF (PMID 39004390)
- ESR1 (PMID 38133387)

The compound results in increased activity of protein:
- ESR1 (PMID 35077665)

The compound binds to protein:
- GPER1 (PMID 34328988)

Interactions in context:
- [the compound co-treated with bisphenol A] results in increased expression of ESR1 protein (PMID 38133387)

Effects on cell and tissue processes:
- the compound results in decreased cellular metabolic process, in Embryonic Stem Cells (PMID 31812737)
- the compound results in decreased cellular metabolic process, in Neural Stem Cells (PMID 31812737)
- the compound results in increased lipid droplet formation, in Hep G2 Cells (PMID 32763284)
- the compound results in increased negative regulation of cell population proliferation, in Hep G2 Cells (PMID 32763284)
- the compound results in decreased neuron projection extension, in Neural Stem Cells (PMID 31812737)
- the compound affects progesterone secretion, in Granulosa Cells, Cells, Cultured (PMID 37182577)
- [the compound affects progesterone secretion] which results in decreased secretion of Progesterone, in Granulosa Cells, Cells, Cultured (PMID 37182577)

Compound: bisphenol E (MeSH C000705701)
